Reaction: NADH (MNXM10) + benzosemiquinone (MNXM1107635) = hydroquinone (MNXM376) + NAD(+) (MNXM8)
Not balanced or not checked.
Compounds:
- NADH (MNXM10; chebi:57945), C21H27N7O14P2, charge -2, SMILES NC(=O)C1=CN([C@@H]2O[C@H](COP(=O)([O-])OP(=O)([O-])OC[C@H]3O[C@@H](N4C=NC5=C4N=CN=C5N)[C@H](O)[C@@H]3O)[C@@H](O)[C@H]2O)C=CC1
- benzosemiquinone (MNXM1107635; chebi:17977), C6H5O2, charge 0, SMILES [O]C1=CC=C(O)C=C1
- hydroquinone (MNXM376; chebi:17594), C6H6O2, charge 0, SMILES OC1=CC=C(O)C=C1
- NAD(+) (MNXM8; chebi:57540), C21H26N7O14P2, charge -1, SMILES NC(=O)C1=CC=C[N+]([C@@H]2O[C@H](COP(=O)([O-])OP(=O)([O-])OC[C@H]3O[C@@H](N4C=NC5=C4N=CN=C5N)[C@H](O)[C@@H]3O)[C@@H](O)[C@H]2O)=C1

The same reaction in each source database:
- ModelSEED: NADH + p-Benzosemiquinone = NAD + Quinol

Names: quinone reductase; DT-diaphorase; NAD(P)H dehydrogenase; NAD(P)H dehydrogenase (quinone); NAD(P)H menadione reductase; NAD(P)H-quinone dehydrogenase; NAD(P)H-quinone oxidoreductase; NAD(P)H2 dehydrogenase (quinone); NAD(P)H: (quinone-acceptor)oxidoreductase; NAD(P)H: menadione oxidoreductase; NAD(P)H:(quinone-acceptor) oxidoreductase; NAD(P)H:quinone oxidoreductase; NADH-menadione reductase; NQO1; NQOR-RXN.c.metaexp.BENZOSEMIQUINONE_HYDROQUINONE_NAD_NADH; QR1; dehydrogenase, reduced nicotinamide adenine dinucleotide (phosphate, quinone); diaphorase; flavoprotein NAD(P)H-quinone reductase; menadione oxidoreductase; menadione reductase; naphthoquinone reductase; p-benzoquinone reductase; phylloquinone reductase; reduced NAD(P)H dehydrogenase; reduced nicotinamide-adenine dinucleotide (phosphate) dehydrogenase; viologen accepting pyridine nucleotide oxidoreductase; vitamin K reductase; vitamin-K reductase; NQOR-RXN.d.metaexp.BENZOSEMIQUINONE_HYDROQUINONE_NAD_NADH
EC numbers: 1.6.5.2 (NAD(P)H dehydrogenase (quinone))
Source identifiers: ModelSEED rxn36785, ModelSEED rxn36859
MetaNetX MNXR182025
